Organism: Corynebacterium glutamicum ATCC 13032
Source: CoryneRegNet 7

Activated targets (1):
- glyA (cg1133): site cacttcaatg, experimental, PMID 19124047

Regulon: cg0527 regulon
